# (E)-2-epi-beta-Caryophyllene
KEGG compound C20478
Also called: 2-epi-(E)-beta-Caryophyllene

[Properties]
  Formula: C15H24
  Exact mass: 204.1878
  Mol weight: 204.35

[Reactions]
  trans,trans-Farnesyl diphosphate <=> (E)-2-epi-beta-Caryophyllene + Diphosphate (R10273, EC 4.2.3.137)

[Pathways]
  Sesquiterpenoid and triterpenoid biosynthesis (map00909)

[Classification]
  Lipids > PR  Prenol lipids > PR01 Isoprenoids > PR0103 C15 isoprenoids (sesquiterpenes) > PR010312 Caryophyllane sesquiterpenoids

[Cross-references]
  PubChem: 163312215
  ChEBI: 68667
